Brcc3 (MGI:MGI:2389572)
GO-CAM causal activity model. Organism: Mus musculus.

Annotated activities:
- Brcc3 has enzyme regulator activity [sequence orthology: GO_REF:0000008]
- Brcc3 acts causally upstream of or within response to X-ray [sequence orthology: GO_REF:0000008]
- Brcc3 has protein binding; input Ggn [physical interaction: PMID 23451117]
- Brcc3 has protein binding; input Abraxas2 [physical interaction: PMID 22974638]
Other statements:
- Brcc3 (part of ubiquitin ligase complex) [sequence orthology: GO_REF:0000008]